Apoptosis
Organism: Homo sapiens
Source: UniProt keyword, keyword

Members (540):
ABL1, ACIN1, ACVR1C, ADAMTSL4, AEN, AIFM1, AIFM3, AIMP1, AIMP2, AKT1, AKT2, AKTIP, APAF1, APBB1, API5, APIP, APLP1, APP, AREL1, ARL6IP1, ASAH2, ATG4D, ATG5, AVEN, AXIN1, BABAM2, BAD, BAG1, BAG3, BAG6, BAK1, BAX, BBC3, BCAP29, BCAP31, BCL10, BCL2, BCL2A1, BCL2L1, BCL2L10, BCL2L11, BCL2L12, BCL2L13, BCL2L14, BCL2L15, BCL2L2, BCL7B, BCL7C, BECN1, BEX2
BEX3, BFAR, BID, BIK, BIRC2, BIRC3, BIRC5, BIRC6, BIRC7, BIRC8, BLCAP, BLID, BMF, BMX, BNIP1, BNIP2, BNIP3, BNIP3L, BNIPL, BOK, BRMS1, BRSK2, BTK, BUB1, BUB1B, C1D, C1QBP, C3orf38, C6orf120, CAAP1, CADM1, CARD14, CARD6, CASP1, CASP10, CASP2, CASP3, CASP5, CASP6, CASP7, CASP8, CASP8AP2, CASP9, CCAR1, CCAR2, CD27, CD47, CD5L, CDCA7, CDIP1
CDK1, CDK11A, CDK11B, CDK5, CDKN2A, CEACAM5, CEACAM6, CFLAR, CHAC1, CHEK2, CHI3L1, CHIA, CHMP3, CIAPIN1, CIB1, CIDEA, CIDEB, CIDEC, CITED1, CKAP2, CLPTM1L, CLU, COA8, COMP, CRADD, CSNK2A1, CSNK2A2, CSRNP1, CSRNP2, CSRNP3, CXCR3, CYCS, CYFIP2, DAB2, DAB2IP, DAD1, DAP, DAP3, DAPK1, DAPK2, DAPK3, DAPL1, DAXX, DCC, DDIAS, DDIT3, DDIT4, DDX3X, DDX47, DEDD
DEDD2, DELE1, DFFA, DFFB, DIABLO, DIDO1, DNAAF10, DNAJA3, DNASE1, DNASE1L3, DNASE2, DOCK1, DPF2, DPP8, DRAM1, DRAM2, DYNLL1, DYRK2, E2F1, EAF2, EBAG9, ECSCR, EDAR, EGLN3, EI24, ELMO1, ELMO2, ELMO3, EMC4, EPB41L3, EPHA2, EPHA7, ERBB4, ERN1, ERN2, ERO1A, EVA1A, FADD, FAF1, FAIM, FAIM2, FAM162A, FAM32A, FAM3B, FAP, FAS, FASLG, FASTK, FATE1, FBXO10
FEM1B, FGFR2, FGFR3, FHIT, FIS1, FKBP8, FOXO1, FOXO3, G0S2, G2E3, GABARAP, GADD45B, GADD45G, GAPDH, GAS2, GDF6, GHITM, GPER1, GPR65, GRAMD4, GRK5, GULP1, GZMB, GZMM, HCAR2, HIF3A, HINT1, HINT2, HIP1, HIPK2, HIPK3, HMOX1, HRK, HTRA2, HTT, IFI16, IFI27, IFI27L1, IFI27L2, IFI6, IFIT2, IFT57, IGFBP3, IL19, IL24, ING4, INPP5D, ITCH, ITGB3BP, ITPR1
JADE1, JTB, KANK2, KCNIP3, KIF1B, KLF11, KLLN, KMT2A, KRT20, LCN2, LGALS1, LGALS12, LGALS13, LGALS14, LGALS16, LGALS7B, LTBR, MADD, MAP1S, MAP2K4, MAP2K6, MAP2K7, MAP3K5, MAP3K7, MAP3K9, MAPK1, MAPK14, MAPK3, MCL1, MDM2, MECOM, MEF2A, MEF2C, MEF2D, MELK, MFN2, MFSD10, MIEN1, MINDY3, MKNK2, MOAP1, MRPL41, MT-RNR2, MTCH1, MTFP1, MUL1, MYDGF, MYO18A, MZB1, NAE1
NAIF1, NAIP, NDUFA13, NEK6, NFKB1, NGFR, NISCH, NLRC4, NLRP2, NME6, NOA1, NOC2L, NOD1, NOL3, NR3C1, NTN1, NUAK2, OGT, OPA1, P2RX1, PACS2, PAK1, PAK2, PAK4, PAK5, PANO1, PARP1, PAWR, PCSK9, PDCD1, PDCD10, PDCD2, PDCD4, PDCD5, PDCD6, PDCD6IP, PDCD7, PDCL3, PEA15, PEG10, PEG3, PERP, PHLDA1, PHLDA3, PHLPP1, PIDD1, PIM1, PIM2, PIM3, PKN2
PLEKHF1, PLK3, PLSCR3, PMAIP1, PML, POU4F2, PPIA, PPID, PPIF, PPM1F, PPP1R13B, PPP1R13L, PPP1R15A, PPP2R2B, PRAME, PRELID1, PRKCA, PRKCB, PRKCD, PRKD1, PRUNE2, PSEN1, PSMD10, PSME3, PTEN, PTPRH, PTRH2, PUF60, PYCARD, RABEP1, RACK1, RAD21, RALB, RASSF5, RASSF6, RASSF7, RBM5, RELT, RFFL, RHBDD1, RHOB, RIPK1, RIPK2, RIPK3, RMDN3, RNF130, RNF144B, RNF152, RNF183, RNF216
RNF34, RNF41, ROCK1, RPS3, RPS6KB1, RRAGA, RRP1B, RTKN, RTL10, RTN3, RYBP, S100A14, S100A8, S100A9, SGK1, SGMS1, SGPL1, SH3GLB1, SH3KBP1, SHB, SHF, SHISA5, SIAH1, SIAH2, SIRT1, SIVA1, SIX1, SLC25A6, SLC5A11, SLC5A8, SLK, SLTM, SMNDC1, SPIN2B, SQSTM1, SRA1, SRGN, STEAP3, STK11, STK17A, STK17B, STK24, STK26, STK3, STK4, STPG1, SUDS3, SULF1, TAF6, TAOK1
TAX1BP1, TCHP, TCIM, TCTN3, TFPT, TGFBR1, TGFBR2, THBS1, THEM4, THOC1, THOC6, TIA1, TIAL1, TICAM1, TIGAR, TM2D1, TMBIM4, TMBIM6, TMEM102, TMEM14A, TMEM214, TMEM219, TNFAIP3, TNFAIP8, TNFRSF10A, TNFRSF10B, TNFRSF10C, TNFRSF10D, TNFRSF11B, TNFRSF12A, TNFRSF18, TNFRSF19, TNFRSF1A, TNFRSF1B, TNFRSF21, TNFRSF25, TNFRSF6B, TNFSF10, TNFSF12, TNIP2, TOX3, TP53, TP53AIP1, TP53BP2, TP53INP1, TP63, TP73, TPT1P8, TPX2, TRADD
TRAF1, TRAF2, TRAF3, TRAF4, TRAF5, TRAF7, TRIAP1, TRIB3, TRIM35, TRIM39, TRIM69, UBE2D3, UBE2Z, UNC5A, UNC5B, UNC5C, UNC5D, USP17L1, USP17L2, USP17L24, USP17L3, USP17L5, UXT, VDAC1, VIL1, WWOX, XAF1, XBP1, XIAP, XKR4, XKR8, XKR9, ZBP1, ZC3H12A, ZC3H8, ZDHHC16, ZFAND6, ZMAT3, ZNF385B, ZSWIM2